Pathway figure: Metabolic changes in M1 and M2 macrophages
Paper: Mitochondrial electron transport chain in macrophage reprogramming: Potential role in antibacterial immune response. Manmohan Kumar, et al. Curr Res Immunol. 2024;5(NA). PMC10987323, F1

Caption: Metabolic changes in M1 and M2 macrophages. This illustration depicts various changes in biochemical pathways that occur during metabolic reprogramming of the macrophages. Note that this illustration as well as all the others in this review were built on universal biochemical pathways, to which the various antibacterial pathways of the macrophage have been added. All drawings were created with the help of BioRender.com
